Ozone (part 26 of 46)
Homo sapiens, Comparative Toxicogenomics Database, MeSH D010126

- [Air Pollutants results in increased abundance of Ozone] which affects the expression of NTMT1 mRNA (PMID 35430440)
- [Air Pollutants results in increased abundance of Ozone] which affects the expression of NTNG2 mRNA (PMID 35430440)
- [Acrolein co-treated with methacrylaldehyde co-treated with alpha-pinene co-treated with Ozone] results in decreased expression of NUB1 mRNA (PMID 32699268)
- [Air Pollutants results in increased abundance of [Acrolein co-treated with methacrylaldehyde co-treated with alpha-pinene co-treated with Ozone]] which results in decreased expression of NUB1 mRNA (PMID 32699268)
- [Volatile Organic Compounds co-treated with Ozone] results in decreased expression of NUB1 mRNA (PMID 32699268)
- [Air Pollutants results in increased abundance of Ozone] which affects the expression of NUBP1 mRNA (PMID 35430440)
- [Acrolein co-treated with methacrylaldehyde co-treated with alpha-pinene co-treated with Ozone] results in increased oxidation of NUBP2 mRNA (PMID 32699268)
- [Acrolein co-treated with methacrylaldehyde co-treated with Ozone] results in increased oxidation of NUBP2 mRNA (PMID 32845096)
- [Air Pollutants results in increased abundance of [Acrolein co-treated with methacrylaldehyde co-treated with alpha-pinene co-treated with Ozone]] which results in increased oxidation of NUBP2 mRNA (PMID 32699268)
- [Air Pollutants results in increased abundance of Ozone] which affects the expression of NUBP2 mRNA (PMID 35430440)
- [Volatile Organic Compounds co-treated with Ozone] results in increased oxidation of NUBP2 mRNA (PMID 32699268)
- [Acrolein co-treated with methacrylaldehyde co-treated with alpha-pinene co-treated with Ozone] results in increased oxidation of NUBPL mRNA (PMID 32699268)
- [Air Pollutants results in increased abundance of [Acrolein co-treated with methacrylaldehyde co-treated with alpha-pinene co-treated with Ozone]] which results in increased oxidation of NUBPL mRNA (PMID 32699268)
- [Volatile Organic Compounds co-treated with Ozone] results in increased oxidation of NUBPL mRNA (PMID 32699268)
- [Acrolein co-treated with methacrylaldehyde co-treated with alpha-pinene co-treated with Ozone] results in increased oxidation of NUCB1 mRNA (PMID 32699268)
- [Acrolein co-treated with methacrylaldehyde co-treated with Ozone] results in increased expression of NUCB1 mRNA (PMID 32845096)
- [Air Pollutants results in increased abundance of [Acrolein co-treated with methacrylaldehyde co-treated with alpha-pinene co-treated with Ozone]] which results in increased oxidation of NUCB1 mRNA (PMID 32699268)
- [Volatile Organic Compounds co-treated with Ozone] results in increased oxidation of NUCB1 mRNA (PMID 32699268)
- [Acrolein co-treated with methacrylaldehyde co-treated with alpha-pinene co-treated with Ozone] results in increased oxidation of NUCB2 mRNA (PMID 32699268)
- [Air Pollutants results in increased abundance of [Acrolein co-treated with methacrylaldehyde co-treated with alpha-pinene co-treated with Ozone]] which results in increased oxidation of NUCB2 mRNA (PMID 32699268)
- [Volatile Organic Compounds co-treated with Ozone] results in increased oxidation of NUCB2 mRNA (PMID 32699268)
- [Air Pollutants results in increased abundance of Ozone] which affects the methylation of NUDT12 gene (PMID 35835166)
- [Acrolein co-treated with methacrylaldehyde co-treated with alpha-pinene co-treated with Ozone] results in increased oxidation of NUDT16L1 mRNA (PMID 32699268)
- [Air Pollutants results in increased abundance of [Acrolein co-treated with methacrylaldehyde co-treated with alpha-pinene co-treated with Ozone]] which results in increased oxidation of NUDT16L1 mRNA (PMID 32699268)
- [Volatile Organic Compounds co-treated with Ozone] results in increased oxidation of NUDT16L1 mRNA (PMID 32699268)
- [Air Pollutants results in increased abundance of Ozone] which affects the expression of NUDT2 mRNA (PMID 35430440)
- [Air Pollutants results in increased abundance of Ozone] which affects the expression of NUDT7 mRNA (PMID 35430440)
- [Acrolein co-treated with methacrylaldehyde co-treated with alpha-pinene co-treated with Ozone] results in decreased expression of and results in increased oxidation of NUMB mRNA (PMID 32699268)
- [Acrolein co-treated with methacrylaldehyde co-treated with Ozone] results in decreased expression of NUMB mRNA (PMID 32845096)
- [Air Pollutants results in increased abundance of [Acrolein co-treated with methacrylaldehyde co-treated with alpha-pinene co-treated with Ozone]] which results in decreased expression of and results in increased oxidation of NUMB mRNA (PMID 32699268)
- [Volatile Organic Compounds co-treated with Ozone] results in decreased expression of and results in increased oxidation of NUMB mRNA (PMID 32699268)
- [Air Pollutants results in increased abundance of Ozone] which affects the expression of NUP133 mRNA (PMID 35430440)
- [Acrolein co-treated with methacrylaldehyde co-treated with alpha-pinene co-treated with Ozone] results in increased oxidation of NUP160 mRNA (PMID 32699268)
- [Acrolein co-treated with methacrylaldehyde co-treated with Ozone] results in increased oxidation of NUP160 mRNA (PMID 32845096)
- [Air Pollutants results in increased abundance of [Acrolein co-treated with methacrylaldehyde co-treated with alpha-pinene co-treated with Ozone]] which results in increased oxidation of NUP160 mRNA (PMID 32699268)
- [Air Pollutants results in increased abundance of Ozone] which affects the expression of NUP160 mRNA (PMID 35430440)
- [Volatile Organic Compounds co-treated with Ozone] results in increased oxidation of NUP160 mRNA (PMID 32699268)
- [Air Pollutants results in increased abundance of Ozone] which affects the expression of NUP188 mRNA (PMID 35430440)
- [Acrolein co-treated with methacrylaldehyde co-treated with alpha-pinene co-treated with Ozone] results in increased expression of NUP214 mRNA (PMID 32699268)
- [Air Pollutants results in increased abundance of [Acrolein co-treated with methacrylaldehyde co-treated with alpha-pinene co-treated with Ozone]] which results in increased expression of NUP214 mRNA (PMID 32699268)
- [Volatile Organic Compounds co-treated with Ozone] results in increased expression of NUP214 mRNA (PMID 32699268)
- [Air Pollutants results in increased abundance of Ozone] which affects the expression of NUP43 mRNA (PMID 35430440)
- [Acrolein co-treated with methacrylaldehyde co-treated with alpha-pinene co-treated with Ozone] results in increased oxidation of NUP50 mRNA (PMID 32699268)
- [Air Pollutants results in increased abundance of [Acrolein co-treated with methacrylaldehyde co-treated with alpha-pinene co-treated with Ozone]] which results in increased oxidation of NUP50 mRNA (PMID 32699268)
- [Volatile Organic Compounds co-treated with Ozone] results in increased oxidation of NUP50 mRNA (PMID 32699268)
- [Acrolein co-treated with methacrylaldehyde co-treated with alpha-pinene co-treated with Ozone] results in increased expression of and results in increased oxidation of NUP85 mRNA (PMID 32699268)
- [Air Pollutants results in increased abundance of [Acrolein co-treated with methacrylaldehyde co-treated with alpha-pinene co-treated with Ozone]] which results in increased expression of and results in increased oxidation of NUP85 mRNA (PMID 32699268)
- [Volatile Organic Compounds co-treated with Ozone] results in increased expression of and results in increased oxidation of NUP85 mRNA (PMID 32699268)
- [Acrolein co-treated with methacrylaldehyde co-treated with alpha-pinene co-treated with Ozone] results in increased oxidation of NUP93 mRNA (PMID 32699268)
- [Acrolein co-treated with methacrylaldehyde co-treated with Ozone] results in increased oxidation of NUP93 mRNA (PMID 32845096)
- [Air Pollutants results in increased abundance of [Acrolein co-treated with methacrylaldehyde co-treated with alpha-pinene co-treated with Ozone]] which results in increased oxidation of NUP93 mRNA (PMID 32699268)
- [Volatile Organic Compounds co-treated with Ozone] results in increased oxidation of NUP93 mRNA (PMID 32699268)
- [Acrolein co-treated with methacrylaldehyde co-treated with Ozone] results in increased oxidation of NUP98 mRNA (PMID 32845096)
- [Acrolein co-treated with methacrylaldehyde co-treated with alpha-pinene co-treated with Ozone] results in increased expression of and results in increased oxidation of NUSAP1 mRNA (PMID 32699268)
- [Acrolein co-treated with methacrylaldehyde co-treated with Ozone] results in increased oxidation of NUSAP1 mRNA (PMID 32845096)
- [Air Pollutants results in increased abundance of [Acrolein co-treated with methacrylaldehyde co-treated with alpha-pinene co-treated with Ozone]] which results in increased expression of and results in increased oxidation of NUSAP1 mRNA (PMID 32699268)
- [Volatile Organic Compounds co-treated with Ozone] results in increased expression of and results in increased oxidation of NUSAP1 mRNA (PMID 32699268)
- [Acrolein co-treated with methacrylaldehyde co-treated with alpha-pinene co-treated with Ozone] results in decreased expression of NXF1 mRNA (PMID 32699268)
- [Air Pollutants results in increased abundance of [Acrolein co-treated with methacrylaldehyde co-treated with alpha-pinene co-treated with Ozone]] which results in decreased expression of NXF1 mRNA (PMID 32699268)
- [Air Pollutants results in increased abundance of Ozone] which affects the expression of NXF1 mRNA (PMID 35430440)
- [Volatile Organic Compounds co-treated with Ozone] results in decreased expression of NXF1 mRNA (PMID 32699268)
- [Acrolein co-treated with methacrylaldehyde co-treated with alpha-pinene co-treated with Ozone] results in increased oxidation of NXPE3 mRNA (PMID 32699268)
- [Air Pollutants results in increased abundance of [Acrolein co-treated with methacrylaldehyde co-treated with alpha-pinene co-treated with Ozone]] which results in increased oxidation of NXPE3 mRNA (PMID 32699268)
- [Volatile Organic Compounds co-treated with Ozone] results in increased oxidation of NXPE3 mRNA (PMID 32699268)
- [Air Pollutants results in increased abundance of Ozone] which affects the expression of OARD1 mRNA (PMID 35430440)
- [Acrolein co-treated with methacrylaldehyde co-treated with alpha-pinene co-treated with Ozone] results in increased expression of OCIAD1 mRNA (PMID 32699268)
- [Air Pollutants results in increased abundance of [Acrolein co-treated with methacrylaldehyde co-treated with alpha-pinene co-treated with Ozone]] which results in increased expression of OCIAD1 mRNA (PMID 32699268)
- [Volatile Organic Compounds co-treated with Ozone] results in increased expression of OCIAD1 mRNA (PMID 32699268)
- [Acrolein co-treated with methacrylaldehyde co-treated with alpha-pinene co-treated with Ozone] results in increased expression of OCIAD2 mRNA (PMID 32699268)
- [Air Pollutants results in increased abundance of [Acrolein co-treated with methacrylaldehyde co-treated with alpha-pinene co-treated with Ozone]] which results in increased expression of OCIAD2 mRNA (PMID 32699268)
- [Volatile Organic Compounds co-treated with Ozone] results in increased expression of OCIAD2 mRNA (PMID 32699268)
- [Acrolein co-treated with methacrylaldehyde co-treated with alpha-pinene co-treated with Ozone] results in decreased expression of and results in increased oxidation of ODF2 mRNA (PMID 32699268)
- [Acrolein co-treated with methacrylaldehyde co-treated with Ozone] results in decreased expression of ODF2 mRNA (PMID 32845096)
- [Air Pollutants results in increased abundance of [Acrolein co-treated with methacrylaldehyde co-treated with alpha-pinene co-treated with Ozone]] which results in decreased expression of and results in increased oxidation of ODF2 mRNA (PMID 32699268)
- [Volatile Organic Compounds co-treated with Ozone] results in decreased expression of and results in increased oxidation of ODF2 mRNA (PMID 32699268)
- [Air Pollutants results in increased abundance of Ozone] which affects the expression of ODF3B mRNA (PMID 35430440)
- [Acrolein co-treated with methacrylaldehyde co-treated with alpha-pinene co-treated with Ozone] results in increased oxidation of ODR4 mRNA (PMID 32699268)
- [Air Pollutants results in increased abundance of [Acrolein co-treated with methacrylaldehyde co-treated with alpha-pinene co-treated with Ozone]] which results in increased oxidation of ODR4 mRNA (PMID 32699268)
- [Volatile Organic Compounds co-treated with Ozone] results in increased oxidation of ODR4 mRNA (PMID 32699268)
- [Acrolein co-treated with methacrylaldehyde co-treated with alpha-pinene co-treated with Ozone] results in decreased expression of OGFR mRNA (PMID 32699268)
- [Air Pollutants results in increased abundance of [Acrolein co-treated with methacrylaldehyde co-treated with alpha-pinene co-treated with Ozone]] which results in decreased expression of OGFR mRNA (PMID 32699268)
- [Air Pollutants results in increased abundance of Ozone] which affects the expression of OGFR mRNA (PMID 35430440)
- [Volatile Organic Compounds co-treated with Ozone] results in decreased expression of OGFR mRNA (PMID 32699268)
- [Acrolein co-treated with methacrylaldehyde co-treated with alpha-pinene co-treated with Ozone] results in decreased expression of OGFRL1 mRNA (PMID 32699268)
- [Air Pollutants results in increased abundance of [Acrolein co-treated with methacrylaldehyde co-treated with alpha-pinene co-treated with Ozone]] which results in decreased expression of OGFRL1 mRNA (PMID 32699268)
- [Volatile Organic Compounds co-treated with Ozone] results in decreased expression of OGFRL1 mRNA (PMID 32699268)
- [Acrolein co-treated with methacrylaldehyde co-treated with alpha-pinene co-treated with Ozone] results in increased expression of OGG1 mRNA (PMID 32699268)
- [Air Pollutants results in increased abundance of [Acrolein co-treated with methacrylaldehyde co-treated with alpha-pinene co-treated with Ozone]] which results in increased expression of OGG1 mRNA (PMID 32699268)
- [Air Pollutants results in increased abundance of Ozone] which affects the expression of OGG1 mRNA (PMID 35430440)
- [Dust co-treated with Ozone] results in increased expression of OGG1 mRNA (PMID 29767793)
- [Volatile Organic Compounds co-treated with Ozone] results in increased expression of OGG1 mRNA (PMID 32699268)
- [Air Pollutants results in increased abundance of Ozone] which affects the expression of OLA1 mRNA (PMID 35430440)
- [Air Pollutants results in increased abundance of Ozone] which affects the expression of OLIG2 mRNA (PMID 35430440)
- [Acrolein co-treated with methacrylaldehyde co-treated with alpha-pinene co-treated with Ozone] results in decreased expression of and results in increased oxidation of OPA1 mRNA (PMID 32699268)
- [Air Pollutants results in increased abundance of [Acrolein co-treated with methacrylaldehyde co-treated with alpha-pinene co-treated with Ozone]] which results in decreased expression of and results in increased oxidation of OPA1 mRNA (PMID 32699268)
- [Volatile Organic Compounds co-treated with Ozone] results in decreased expression of and results in increased oxidation of OPA1 mRNA (PMID 32699268)
- [Air Pollutants results in increased abundance of Ozone] which affects the methylation of OR10C1 gene (PMID 35835166)
- [Air Pollutants results in increased abundance of Ozone] which affects the expression of OR52K1 mRNA (PMID 35430440)
- [Air Pollutants results in increased abundance of Ozone] which affects the expression of OR52K2 mRNA (PMID 35430440)
- [Air Pollutants results in increased abundance of Ozone] which affects the expression of ORAI2 mRNA (PMID 35430440)
- [Air Pollutants results in increased abundance of Ozone] which affects the expression of ORMDL2 mRNA (PMID 35430440)
- [Acrolein co-treated with methacrylaldehyde co-treated with alpha-pinene co-treated with Ozone] results in increased oxidation of OS9 mRNA (PMID 32699268)
- [Acrolein co-treated with methacrylaldehyde co-treated with Ozone] results in increased oxidation of OS9 mRNA (PMID 32845096)
- [Air Pollutants results in increased abundance of [Acrolein co-treated with methacrylaldehyde co-treated with alpha-pinene co-treated with Ozone]] which results in increased oxidation of OS9 mRNA (PMID 32699268)
- [Volatile Organic Compounds co-treated with Ozone] results in increased oxidation of OS9 mRNA (PMID 32699268)
- [Acrolein co-treated with methacrylaldehyde co-treated with alpha-pinene co-treated with Ozone] results in decreased expression of OSBPL2 mRNA (PMID 32699268)
- [Air Pollutants results in increased abundance of [Acrolein co-treated with methacrylaldehyde co-treated with alpha-pinene co-treated with Ozone]] which results in decreased expression of OSBPL2 mRNA (PMID 32699268)
- [Volatile Organic Compounds co-treated with Ozone] results in decreased expression of OSBPL2 mRNA (PMID 32699268)
- [Acrolein co-treated with methacrylaldehyde co-treated with alpha-pinene co-treated with Ozone] results in increased expression of OSBPL3 mRNA (PMID 32699268)
- [Acrolein co-treated with methacrylaldehyde co-treated with Ozone] results in increased expression of OSBPL3 mRNA (PMID 32845096)
- [Air Pollutants results in increased abundance of [Acrolein co-treated with methacrylaldehyde co-treated with alpha-pinene co-treated with Ozone]] which results in increased expression of OSBPL3 mRNA (PMID 32699268)
- [Volatile Organic Compounds co-treated with Ozone] results in increased expression of OSBPL3 mRNA (PMID 32699268)
- [Acrolein co-treated with methacrylaldehyde co-treated with alpha-pinene co-treated with Ozone] results in increased oxidation of OSBPL5 mRNA (PMID 32699268)
- [Acrolein co-treated with methacrylaldehyde co-treated with Ozone] results in increased oxidation of OSBPL5 mRNA (PMID 32845096)
- [Air Pollutants results in increased abundance of [Acrolein co-treated with methacrylaldehyde co-treated with alpha-pinene co-treated with Ozone]] which results in increased oxidation of OSBPL5 mRNA (PMID 32699268)
- [Volatile Organic Compounds co-treated with Ozone] results in increased oxidation of OSBPL5 mRNA (PMID 32699268)
- [Acrolein co-treated with methacrylaldehyde co-treated with alpha-pinene co-treated with Ozone] results in increased oxidation of OSBPL8 mRNA (PMID 32699268)
- [Acrolein co-treated with methacrylaldehyde co-treated with Ozone] results in increased oxidation of OSBPL8 mRNA (PMID 32845096)
- [Air Pollutants results in increased abundance of [Acrolein co-treated with methacrylaldehyde co-treated with alpha-pinene co-treated with Ozone]] which results in increased oxidation of OSBPL8 mRNA (PMID 32699268)
- [Volatile Organic Compounds co-treated with Ozone] results in increased oxidation of OSBPL8 mRNA (PMID 32699268)
- [Acrolein co-treated with methacrylaldehyde co-treated with alpha-pinene co-treated with Ozone] results in increased expression of OSBPL9 mRNA (PMID 32699268)
- [Acrolein co-treated with methacrylaldehyde co-treated with Ozone] results in decreased expression of OSBPL9 mRNA (PMID 32845096)
- [Air Pollutants results in increased abundance of [Acrolein co-treated with methacrylaldehyde co-treated with alpha-pinene co-treated with Ozone]] which results in increased expression of OSBPL9 mRNA (PMID 32699268)
- [Volatile Organic Compounds co-treated with Ozone] results in increased expression of OSBPL9 mRNA (PMID 32699268)
- [Air Pollutants results in increased abundance of Ozone] which affects the expression of OSCAR mRNA (PMID 35430440)
- [Air Pollutants results in increased abundance of Ozone] which affects the expression of OSGEPL1 mRNA (PMID 35430440)
- [Acrolein co-treated with methacrylaldehyde co-treated with alpha-pinene co-treated with Ozone] results in decreased expression of OSGIN2 mRNA (PMID 32699268)
- [Air Pollutants results in increased abundance of [Acrolein co-treated with methacrylaldehyde co-treated with alpha-pinene co-treated with Ozone]] which results in decreased expression of OSGIN2 mRNA (PMID 32699268)
- [Volatile Organic Compounds co-treated with Ozone] results in decreased expression of OSGIN2 mRNA (PMID 32699268)
- [Air Pollutants results in increased abundance of Ozone] which affects the expression of OTUD1 mRNA (PMID 35430440)
- [Acrolein co-treated with methacrylaldehyde co-treated with alpha-pinene co-treated with Ozone] results in decreased expression of OTUD3 mRNA (PMID 32699268)
- [Air Pollutants results in increased abundance of [Acrolein co-treated with methacrylaldehyde co-treated with alpha-pinene co-treated with Ozone]] which results in decreased expression of OTUD3 mRNA (PMID 32699268)
- [Volatile Organic Compounds co-treated with Ozone] results in decreased expression of OTUD3 mRNA (PMID 32699268)
- [Air Pollutants results in increased abundance of Ozone] which affects the expression of OTUD5 mRNA (PMID 35430440)
- [Acrolein co-treated with methacrylaldehyde co-treated with alpha-pinene co-treated with Ozone] results in increased oxidation of OXA1L mRNA (PMID 32699268)
- [Air Pollutants results in increased abundance of [Acrolein co-treated with methacrylaldehyde co-treated with alpha-pinene co-treated with Ozone]] which results in increased oxidation of OXA1L mRNA (PMID 32699268)
- [Volatile Organic Compounds co-treated with Ozone] results in increased oxidation of OXA1L mRNA (PMID 32699268)
- [Acrolein co-treated with methacrylaldehyde co-treated with alpha-pinene co-treated with Ozone] results in increased oxidation of OXCT1 mRNA (PMID 32699268)
- [Air Pollutants results in increased abundance of [Acrolein co-treated with methacrylaldehyde co-treated with alpha-pinene co-treated with Ozone]] which results in increased oxidation of OXCT1 mRNA (PMID 32699268)
- [Volatile Organic Compounds co-treated with Ozone] results in increased oxidation of OXCT1 mRNA (PMID 32699268)
- [Air Pollutants results in increased abundance of Ozone] which affects the expression of P2RX1 mRNA (PMID 35430440)
- [Ozone results in increased abundance of Soot metabolite] which results in decreased expression of P2RX1 mRNA (PMID 28410501)
- [Air Pollutants results in increased abundance of Ozone] which affects the expression of P2RX4 mRNA (PMID 35430440)
- [Air Pollutants results in increased abundance of Ozone] which affects the expression of P2RY10 mRNA (PMID 35430440)
- [Air Pollutants results in increased abundance of Ozone] which affects the expression of P2RY13 mRNA (PMID 35430440)
- [Air Pollutants results in increased abundance of Ozone] which affects the expression of P2RY14 mRNA (PMID 35430440)
- [Air Pollutants results in increased abundance of Ozone] which affects the expression of P2RY2 mRNA (PMID 35430440)
- [Air Pollutants results in increased abundance of Ozone] which affects the expression of P3H3 mRNA (PMID 35430440)
- [Air Pollutants results in increased abundance of Ozone] which affects the expression of P4HTM mRNA (PMID 35430440)
- [Acrolein co-treated with methacrylaldehyde co-treated with alpha-pinene co-treated with Ozone] results in increased oxidation of PABPC1 mRNA (PMID 32699268)
- [Acrolein co-treated with methacrylaldehyde co-treated with Ozone] results in increased oxidation of PABPC1 mRNA (PMID 32845096)
- [Air Pollutants results in increased abundance of [Acrolein co-treated with methacrylaldehyde co-treated with alpha-pinene co-treated with Ozone]] which results in increased oxidation of PABPC1 mRNA (PMID 32699268)
- [Volatile Organic Compounds co-treated with Ozone] results in increased oxidation of PABPC1 mRNA (PMID 32699268)
- [Air Pollutants results in increased abundance of Ozone] which affects the expression of PABPC1L mRNA (PMID 35430440)
- [Air Pollutants results in increased abundance of Ozone] which affects the expression of PABPN1 mRNA (PMID 35430440)
- [Air Pollutants results in increased abundance of Ozone] which affects the expression of PACS1 mRNA (PMID 35430440)
- [Acrolein co-treated with methacrylaldehyde co-treated with alpha-pinene co-treated with Ozone] results in increased expression of and results in increased oxidation of PACSIN2 mRNA (PMID 32699268)
- [Air Pollutants results in increased abundance of [Acrolein co-treated with methacrylaldehyde co-treated with alpha-pinene co-treated with Ozone]] which results in increased expression of and results in increased oxidation of PACSIN2 mRNA (PMID 32699268)
- [Air Pollutants results in increased abundance of Ozone] which affects the expression of PACSIN2 mRNA (PMID 35430440)
- [Volatile Organic Compounds co-treated with Ozone] results in increased expression of and results in increased oxidation of PACSIN2 mRNA (PMID 32699268)
- [Air Pollutants results in increased abundance of Ozone] which affects the expression of PAF1 mRNA (PMID 35430440)
- [Acrolein co-treated with methacrylaldehyde co-treated with alpha-pinene co-treated with Ozone] results in increased oxidation of PAFAH1B2 mRNA (PMID 32699268)
- [Air Pollutants results in increased abundance of [Acrolein co-treated with methacrylaldehyde co-treated with alpha-pinene co-treated with Ozone]] which results in increased oxidation of PAFAH1B2 mRNA (PMID 32699268)
- [Volatile Organic Compounds co-treated with Ozone] results in increased oxidation of PAFAH1B2 mRNA (PMID 32699268)
- [Air Pollutants results in increased abundance of Ozone] which affects the expression of PAFAH2 mRNA (PMID 35430440)
- [Air Pollutants results in increased abundance of Ozone] which affects the expression of PAGR1 mRNA (PMID 35430440)
- [Acrolein co-treated with methacrylaldehyde co-treated with alpha-pinene co-treated with Ozone] results in increased oxidation of PAICS mRNA (PMID 32699268)
- [Acrolein co-treated with methacrylaldehyde co-treated with Ozone] results in increased oxidation of PAICS mRNA (PMID 32845096)
- [Air Pollutants results in increased abundance of [Acrolein co-treated with methacrylaldehyde co-treated with alpha-pinene co-treated with Ozone]] which results in increased oxidation of PAICS mRNA (PMID 32699268)
- [Volatile Organic Compounds co-treated with Ozone] results in increased oxidation of PAICS mRNA (PMID 32699268)
- [Air Pollutants results in increased abundance of Ozone] which affects the expression of PAIP2 mRNA (PMID 35430440)
- [Acrolein co-treated with methacrylaldehyde co-treated with alpha-pinene co-treated with Ozone] results in increased oxidation of PAK4 mRNA (PMID 32699268)
- [Air Pollutants results in increased abundance of [Acrolein co-treated with methacrylaldehyde co-treated with alpha-pinene co-treated with Ozone]] which results in increased oxidation of PAK4 mRNA (PMID 32699268)
- [Volatile Organic Compounds co-treated with Ozone] results in increased oxidation of PAK4 mRNA (PMID 32699268)
- [Acrolein co-treated with methacrylaldehyde co-treated with alpha-pinene co-treated with Ozone] results in decreased expression of PALM2AKAP2 mRNA (PMID 32699268)
- [Air Pollutants results in increased abundance of [Acrolein co-treated with methacrylaldehyde co-treated with alpha-pinene co-treated with Ozone]] which results in decreased expression of PALM2AKAP2 mRNA (PMID 32699268)
- [Volatile Organic Compounds co-treated with Ozone] results in decreased expression of PALM2AKAP2 mRNA (PMID 32699268)
- [Acrolein co-treated with methacrylaldehyde co-treated with alpha-pinene co-treated with Ozone] results in increased oxidation of PAM mRNA (PMID 32699268)
- [Air Pollutants results in increased abundance of [Acrolein co-treated with methacrylaldehyde co-treated with alpha-pinene co-treated with Ozone]] which results in increased oxidation of PAM mRNA (PMID 32699268)
- [Volatile Organic Compounds co-treated with Ozone] results in increased oxidation of PAM mRNA (PMID 32699268)
- [Air Pollutants results in increased abundance of Ozone] which affects the expression of PAM16 mRNA (PMID 35430440)
- [Acrolein co-treated with methacrylaldehyde co-treated with alpha-pinene co-treated with Ozone] results in increased expression of PAN2 mRNA (PMID 32699268)
- [Acrolein co-treated with methacrylaldehyde co-treated with Ozone] results in decreased expression of PAN2 mRNA (PMID 32845096)
- [Air Pollutants results in increased abundance of [Acrolein co-treated with methacrylaldehyde co-treated with alpha-pinene co-treated with Ozone]] which results in increased expression of PAN2 mRNA (PMID 32699268)
- [Volatile Organic Compounds co-treated with Ozone] results in increased expression of PAN2 mRNA (PMID 32699268)
- [Air Pollutants results in increased abundance of Ozone] which affects the expression of PAN3 mRNA (PMID 35430440)
- [Air Pollutants results in increased abundance of Ozone] which affects the expression of PANK2 mRNA (PMID 35430440)
- [Acrolein co-treated with methacrylaldehyde co-treated with alpha-pinene co-treated with Ozone] results in decreased expression of PANK3 mRNA (PMID 32699268)
- [Air Pollutants results in increased abundance of [Acrolein co-treated with methacrylaldehyde co-treated with alpha-pinene co-treated with Ozone]] which results in decreased expression of PANK3 mRNA (PMID 32699268)
- [Volatile Organic Compounds co-treated with Ozone] results in decreased expression of PANK3 mRNA (PMID 32699268)
- [Air Pollutants results in increased abundance of Ozone] which affects the expression of PANX2 mRNA (PMID 35430440)
- [Acrolein co-treated with methacrylaldehyde co-treated with alpha-pinene co-treated with Ozone] results in increased oxidation of PAPOLA mRNA (PMID 32699268)
- [Acrolein co-treated with methacrylaldehyde co-treated with Ozone] results in increased oxidation of PAPOLA mRNA (PMID 32845096)
- [Air Pollutants results in increased abundance of [Acrolein co-treated with methacrylaldehyde co-treated with alpha-pinene co-treated with Ozone]] which results in increased oxidation of PAPOLA mRNA (PMID 32699268)
- [Volatile Organic Compounds co-treated with Ozone] results in increased oxidation of PAPOLA mRNA (PMID 32699268)
